Glycolysis / Gluconeogenesis in Lacticaseibacillus casei
Subsystem of Koduru2022 - Lactobacillus casei subsp. casei ATCC 393 (BioModels MODEL2210190001), a genome-scale metabolic model of Lacticaseibacillus casei. It holds 25 reactions and 26 genes.

1. 6-phospho-beta-glucosidase, EC 3.2.1.86
   6-Phospho-beta-D-glucosyl-(1,4)-D-glucose + H2O -> D-Glucose 6-phosphate + D-Glucose  (cytoplasm)
   Genes: COBRAProtein448 [LBCZ_RS02260] or COBRAProtein449 [LBCZ_RS10150] or COBRAProtein450 [LBCZ_RS13600]

2. Glucose-6-phosphate isomerase, EC 5.3.1.9
   D-Glucose 6-phosphate <-> beta-D-glucose 6-phosphate  (cytoplasm)
   Genes: COBRAProtein253 [LBCZ_0985]

3. Glucose-6-phosphate isomerase, EC 5.3.1.9
   beta-D-glucose 6-phosphate -> D-Fructose 6-phosphate  (cytoplasm)
   Genes: COBRAProtein253 [LBCZ_0985]

4. phosphofructokinase, EC 2.7.1.11
   ATP + D-Fructose 6-phosphate -> ADP + D-Fructose 1,6-bisphosphate + H+  (cytoplasm)
   Genes: COBRAProtein439 [LBCZ_RS06350] or COBRAProtein440 [LBCZ_RS12595]

5. fructose-bisphosphate aldolase, EC 4.1.2.13
   D-Fructose 1,6-bisphosphate <-> Dihydroxyacetone phosphate + Glyceraldehyde 3-phosphate  (cytoplasm)
   Genes: COBRAProtein215 [LBCZ_RS01520] or COBRAProtein212 [LBCZ_RS00530] or COBRAProtein213 [LBCZ_RS00875] or COBRAProtein214 [LBCZ_RS01220] or COBRAProtein216 [LBCZ_RS13935]

6. triose-phosphate isomerase, EC 5.3.1.1
   Dihydroxyacetone phosphate <-> Glyceraldehyde 3-phosphate  (cytoplasm)
   Genes: COBRAProtein540 [LBCZ_RS04500]

7. glyceraldehyde-3-phosphate dehydrogenase (NAD), EC 1.2.1.12
   Glyceraldehyde 3-phosphate + Nicotinamide adenine dinucleotide + Phosphate <-> 3-Phospho-D-glyceroyl phosphate + H+ + Nicotinamide adenine dinucleotide - reduced  (cytoplasm)
   Genes: COBRAProtein277 [LBCZ_RS04490]

8. phosphoglycerate kinase, EC 2.7.2.3
   3-Phospho-D-glyceroyl phosphate + ADP <-> 3-Phospho-D-glycerate + ATP  (cytoplasm)
   Genes: COBRAProtein451 [LBCZ_RS04495]

9. phosphoglycerate mutase, EC 5.4.2.1
   3-Phospho-D-glycerate <-> D-Glycerate 2-phosphate  (cytoplasm)
   Genes: COBRAProtein456 [LBCZ_RS09120] or COBRAProtein455 [LBCZ_RS06025] or COBRAProtein454 [LBCZ_RS05345] or COBRAProtein457 [LBCZ_RS09885] or COBRAProtein458 [LBCZ_RS10880]

10. enolase, EC 4.2.1.11
   D-Glycerate 2-phosphate <-> H2O + Phosphoenolpyruvate  (cytoplasm)
   Genes: COBRAProtein207 [LBCZ_RS04505]

11. pyruvate kinase, EC 2.7.1.40
   ADP + H+ + Phosphoenolpyruvate -> ATP + Pyruvate  (cytoplasm)
   Genes: COBRAProtein505 [LBCZ_RS06355]

12. pyruvate kinase, EC 2.7.1.40
   dADP + H+ + Phosphoenolpyruvate <-> dATP + Pyruvate  (cytoplasm)
   Genes: COBRAProtein505 [LBCZ_RS06355]

13. pyruvate kinase, EC 2.7.1.40
   dGDP + H+ + Phosphoenolpyruvate <-> dGTP + Pyruvate  (cytoplasm)
   Genes: COBRAProtein505 [LBCZ_RS06355]

14. pyruvate kinase, EC 2.7.1.40
   H+ + Phosphoenolpyruvate + UDP -> Pyruvate + UTP  (cytoplasm)
   Genes: COBRAProtein505 [LBCZ_RS06355]

15. pyruvate kinase, EC 2.7.1.40
   GDP + H+ + Phosphoenolpyruvate -> GTP + Pyruvate  (cytoplasm)
   Genes: COBRAProtein505 [LBCZ_RS06355]

16. pyruvate kinase, EC 2.7.1.40
   CDP + H+ + Phosphoenolpyruvate -> CTP + Pyruvate  (cytoplasm)
   Genes: COBRAProtein505 [LBCZ_RS06355]

17. pyruvate kinase, EC 2.7.1.40
   H+ + IDP + Phosphoenolpyruvate -> ITP + Pyruvate  (cytoplasm)
   Genes: COBRAProtein505 [LBCZ_RS06355]

18. fructose-bisphosphatase, EC 3.1.3.11
   D-Fructose 1,6-bisphosphate + H2O -> D-Fructose 6-phosphate + Phosphate  (cytoplasm)
   Genes: COBRAProtein399 [LBCZ_RS06110]

19. glucose-6-phosphate isomerase, EC 5.3.1.9
   D-Glucose 6-phosphate <-> D-Fructose 6-phosphate  (cytoplasm)
   Genes: COBRAProtein253 [LBCZ_0985]

20. ADP D fructose 6 phosphate 1 phosphotransferase, EC 2.7.1.146
   ADP + D-Fructose 6-phosphate <-> AMP + D-Fructose 1,6-bisphosphate + H+  (cytoplasm)
   Genes: COBRAProtein182 [LBCZ_RS13125]

21. b-phosphoglucomutase, EC 5.4.2.6
   beta-D-glucose 6-phosphate <-> beta-D-Glucose 1-phosphate  (cytoplasm)
   Genes: COBRAProtein460 [LBCZ_RS04550]

22. phosphoglucomutase, EC 5.4.2.2
   D-Glucose 1-phosphate <-> D-Glucose 6-phosphate  (cytoplasm)
   Genes: COBRAProtein459 [LBCZ_RS04365]

23. hexokinase (D-glucose:ATP), EC 2.7.1.2
   ATP + D-Glucose -> ADP + D-Glucose 6-phosphate + H+  (cytoplasm)
   Genes: COBRAProtein309 [LBCZ_RS07880]

24. fructokinase, EC 2.7.1.56
   ATP + D-Fructose -> ADP + D-Fructose 6-phosphate + H+  (cytoplasm)
   Genes: COBRAProtein309 [LBCZ_RS07880]

25. hexokinase (mannose:ATP)
   ATP + D-Mannose -> ADP + D-Mannose 6-phosphate  (cytoplasm)
   Genes: COBRAProtein309 [LBCZ_RS07880]

Genes: COBRAProtein207, COBRAProtein215, COBRAProtein212, COBRAProtein213, COBRAProtein214, COBRAProtein216, COBRAProtein253, COBRAProtein277, COBRAProtein309, COBRAProtein439, COBRAProtein440, COBRAProtein448, COBRAProtein449, COBRAProtein450, COBRAProtein451, COBRAProtein456, COBRAProtein455, COBRAProtein454, COBRAProtein457, COBRAProtein458, COBRAProtein459, COBRAProtein460, COBRAProtein505, COBRAProtein540, COBRAProtein399, COBRAProtein182